S-adenosyl-L-methionine biosynthesis in Rhodospirillum centenum (strain ATCC 51521 / SW)

Class: Amino-acid biosynthesis

Sub-pathway: S-adenosyl-L-methionine from L-methionine
Step 1 of 1: S-adenosylmethionine synthase, gene metK (RC1_2972), UniProt B6IVL6, EC 2.5.1.6
  L-methionine + ATP + H2O = S-adenosyl-L-methionine + phosphate + diphosphate [RHEA:21080]
  Cofactors: Mg(2+), K(+)
  Location: Cytoplasm
  Evidence for the pathway: by sequence model
